Organism: Escherichia coli O1:K1 / APEC

Sub-pathway: alpha-ribazole from 5,6-dimethylbenzimidazole
Step 1 of 2: Nicotinate-nucleotide--dimethylbenzimidazole phosphoribosyltransferase, gene cobT (Ecok1_18840), UniProt A1ACI8, EC 2.4.2.21
  5,6-dimethylbenzimidazole + nicotinate beta-D-ribonucleotide = alpha-ribazole 5'-phosphate + nicotinate + H(+) [RHEA:11196]
  Function: Catalyzes the synthesis of alpha-ribazole-5'-phosphate from nicotinate mononucleotide (NAMN) and 5,6-dimethylbenzimidazole (DMB).
  Evidence for the pathway: by sequence model

Pathway: alpha-ribazole biosynthesis (nucleoside biosynthesis) in Escherichia coli O1:K1 / APEC.
